Drug: Rimonabant (JAN/USAN/INN)
KEGG drug D05731
Also called: Acomplia (TN)

Properties
  Formula: C22H21Cl3N4O
  Exact mass: 462.0781
  Mol weight: 463.78

Efficacy
  Antiobesity, Smoking cessation adjunct, Cannabinoid receptor inverse agonist

Targets
  CNR1

Pathways of the targets
  Neuroactive ligand-receptor interaction (hsa04080)
  Retrograde endocannabinoid signaling (hsa04723)

Class
  Gastrointestinal agent
  DG01705  Anoretic
  DG01754  Cannabinoid receptor inverse agonist

Classification
  Anatomical Therapeutic Chemical (ATC) classification > A ALIMENTARY TRACT AND METABOLISM > A08 ANTIOBESITY PREPARATIONS, EXCL. DIET PRODUCTS > A08A ANTIOBESITY PREPARATIONS, EXCL. DIET PRODUCTS > A08AX Other antiobesity drugs > A08AX01 Rimonabant
  Drug groups > Gastrointestinal agent > DG01705  Anoretic > DG01754  Cannabinoid receptor inverse agonist
  Target-based classification of drugs > G Protein-coupled receptors > Rhodopsin family > Cannabinoid > CNR1

Comment
  Treatment of obesity
  Same as: C14319
  ATC code: A08AX01

Cross-references
  CAS: 168273-06-1
  PubChem: 47207392
  PDB-CCD: AY6[PDBj]
  LigandBox: D05731
  NIKKAJI: J649.754C
